NFIB: innate immunity interactions
Curated in InnateDB. Organism: Homo sapiens.

- NFIB interacts with ELAVL1 (physical association; NFIB rna). anti bait coimmunoprecipitation, epithelial cell, cervical cancer cell line, PMID 19322201
- NFIB interacts with MIR372 (transcriptional regulation; MIR372 rna, NFIB rna). enzymatic study, hepatocyte, hepatoma cell line, PMID 21608007
- NFIB interacts with MIR373 (transcriptional regulation; MIR373 rna, NFIB rna). enzymatic study, hepatocyte, hepatoma cell line, PMID 21608007